asgr1alocalized to plasma membrane
Organism: Danio rerio
Type: Gene Ontology causal activity model

Other statements:
- asgr1a (located in plasma membrane) [PMID 31689552]

Gene products: asgr1a